Glul (MGI:MGI:95739)
Organism: Mus musculus
Type: Gene Ontology causal activity model

Annotated activities:
- Glul acts causally upstream of or within response to glucose [mutant phenotype: PMID 17854388]
- Glul acts causally upstream of or within cellular response to starvation [expression pattern: PMID 23260145]
- Glul has protein binding; input Ripk3 [physical interaction: PMID 19498109]
Other statements:
- Glul (located in cell body (part of Mueller cell)) [direct assay: PMID 23386608]
- Glul (located in cytoplasm (part of hepatocyte)) [direct assay: PMID 12923239]
- Glul (located in glial cell projection (part of Mueller cell)) [direct assay: PMID 23386608]
- Glul (located in mitochondrion (part of brain)) [high throughput direct assay: PMID 14651853]
- Glul (located in mitochondrion (part of heart)) [high throughput direct assay: PMID 14651853]
- Glul (located in mitochondrion (part of liver)) [high throughput direct assay: PMID 14651853]
- Glul (located in mitochondrion (part of metanephros)) [high throughput direct assay: PMID 14651853]